A compound

[Properties]
* Formula: C10H16O
* Exact mass: 152.1201
* Mol weight: 152.23

[Reactions]
* (-)-Isopiperitenone + NADPH + H+ <=> this compound + NADP+ (R06417, EC 1.3.1.82)
* this compound <=> Pulegone (R06418)

[Pathways]
* Monoterpenoid biosynthesis (map00902)
* Biosynthesis of secondary metabolites (map01110)

[Classification]
* Lipids > PR  Prenol lipids > PR01 Isoprenoids > PR0102 C10 isoprenoids (monoterpenes) > PR010209 Menthane monoterpenoids
* Phytochemical compounds > Terpenoids > Monoterpenoids (C10) > Cyclic monoterpenes

Name of this compound: (+)-cis-Isopulegone
KEGG compound C11951

[Cross-references]
* PubChem: 14112
* ChEBI: 37047
* LIPIDMAPS: LMPR0102090043
* KNApSAcK: C00000820
* NIKKAJI: J372.105A
